Fluorouracil (part 5 of 8)
Homo sapiens, Comparative Toxicogenomics Database, MeSH D005472

- TP53 protein promotes the reaction [Fluorouracil results in increased expression of PLK2 mRNA] (PMID 17982676)
- PLOD2 protein affects the susceptibility to Fluorouracil (PMID 15352031)
- PLP2 protein affects the susceptibility to Fluorouracil (PMID 16217747)
- [Fluorouracil co-treated with Irinotecan] results in increased expression of PLRG1 mRNA (PMID 16391804)
- PLSCR1 protein affects the susceptibility to Fluorouracil (PMID 16217747)
- PMAIP1 protein affects the susceptibility to Fluorouracil (PMID 16217747)
- TP53 protein affects the reaction [Fluorouracil results in increased expression of PMAIP1 mRNA] (PMID 15016801)
- TP53 protein affects the reaction [Fluorouracil results in decreased expression of PMF1 mRNA] (PMID 15016801)
- TP53 protein affects the reaction [Fluorouracil results in decreased expression of PMS2P4 mRNA] (PMID 15016801)
- PNMA2 protein affects the susceptibility to Fluorouracil (PMID 16217747)
- PNP protein affects the susceptibility to Fluorouracil (PMID 15548681)
- POLA2 protein affects the susceptibility to Fluorouracil (PMID 15548681)
- POLE2 protein affects the susceptibility to Fluorouracil (PMID 16217747)
- POLG protein affects the susceptibility to Fluorouracil (PMID 15548681)
- POSTN protein results in decreased susceptibility to Fluorouracil (PMID 15731169)
- TP53 protein affects the reaction [Fluorouracil results in decreased expression of PPA2 mRNA] (PMID 15016801)
- PPARG protein affects the susceptibility to Fluorouracil (PMID 15352031)
- TP53 protein affects the reaction [Fluorouracil results in increased expression of PPM1D mRNA] (PMID 15016801)
- TP53 protein promotes the reaction [Fluorouracil results in increased expression of PPM1D mRNA] (PMID 17982676)
- PPP1CA protein affects the susceptibility to Fluorouracil (PMID 16217747)
- TP53 protein affects the reaction [Fluorouracil results in decreased expression of PPP1CC mRNA] (PMID 15016801)
- PPP1R15A protein affects the susceptibility to Fluorouracil (PMID 15331170)
- PPP1R1B protein results in increased susceptibility to Fluorouracil (PMID 17470401)
- [Fluorouracil co-treated with Irinotecan] results in increased expression of PPP3CA mRNA (PMID 16391804)
- PPP3CA protein affects the susceptibility to [Fluorouracil co-treated with Irinotecan analog] (PMID 18927307)
- TP53 protein affects the reaction [Fluorouracil results in decreased expression of PREPL mRNA] (PMID 15016801)
- PRIM1 protein affects the susceptibility to Fluorouracil (PMID 15548681)
- TP53 protein affects the reaction [Fluorouracil results in decreased expression of PRKAG2 mRNA] (PMID 15016801)
- TP53 protein affects the reaction [Fluorouracil results in decreased expression of PRKCI mRNA] (PMID 15016801)
- PRKDC mRNA results in increased susceptibility to [Fluorouracil co-treated with Cisplatin] (PMID 18546291)
- TP53 protein affects the reaction [Fluorouracil results in decreased expression of PRKDC mRNA] (PMID 15016801)
- PRNP protein results in decreased susceptibility to Fluorouracil (PMID 15386405)
- TP53 protein affects the reaction [Fluorouracil results in increased expression of PROCR mRNA] (PMID 15016801)
- PRODH2 protein affects the susceptibility to Fluorouracil (PMID 15352031)
- PROM1 protein affects the susceptibility to Fluorouracil (PMID 15352031)
- [Fluorouracil co-treated with Irinotecan] results in increased expression of PRR13 mRNA (PMID 16391804)
- PSG9 mRNA results in increased susceptibility to [Leucovorin co-treated with Fluorouracil co-treated with Irinotecan] (PMID 17327601)
- [Fluorouracil co-treated with Irinotecan] results in increased expression of PTCH1 mRNA (PMID 16391804)
- acadesine inhibits the reaction [Fluorouracil results in increased expression of PTGS2 protein] (PMID 15896711)
- acadesine inhibits the reaction [[Fluorouracil results in increased expression of PTGS2 protein] which results in increased abundance of and results in increased secretion of Dinoprostone] (PMID 15896711)
- [Cisplatin co-treated with Fluorouracil] affects the expression of PTGS2 protein (PMID 16322294)
- Curcumin promotes the reaction [Fluorouracil results in decreased phosphorylation of and results in decreased activity of PTGS2 protein] (PMID 17918158)
- [Fluorouracil co-treated with Curcumin] results in decreased expression of PTGS2 protein (PMID 16340194)
- Fluorouracil results in decreased phosphorylation of and results in decreased activity of PTGS2 protein (PMID 17918158)
- [Fluorouracil results in increased expression of PTGS2 protein] which results in increased abundance of and results in increased secretion of Dinoprostone (PMID 15896711)
- Genistein inhibits the reaction [Fluorouracil results in increased expression of PTGS2 protein] (PMID 15896711)
- [Genistein inhibits the reaction [Fluorouracil results in increased expression of PTGS2 protein]] which results in decreased abundance of Dinoprostone (PMID 15896711)
- PTGS2 protein results in increased susceptibility to Fluorouracil (PMID 12414664)
- PTK2 protein results in decreased susceptibility to Fluorouracil (PMID 16179862)
- PTPRK protein affects the susceptibility to Fluorouracil (PMID 16217747)
- TP53 protein affects the reaction [Fluorouracil results in decreased expression of PTTG1 mRNA] (PMID 15016801)
- TP53 protein inhibits the reaction [Fluorouracil results in increased expression of PTTG1 protein] (PMID 15016801)
- TP53 protein affects the reaction [Fluorouracil results in decreased expression of PTTG3P mRNA] (PMID 15016801)
- TP53 protein affects the reaction [Fluorouracil results in decreased expression of PURG mRNA] (PMID 15016801)
- TP53 protein affects the reaction [Fluorouracil results in decreased expression of QSOX1 mRNA] (PMID 15016801)
- RAB20 protein affects the susceptibility to Fluorouracil (PMID 16217747)
- RAD23B affects the susceptibility to Fluorouracil (PMID 15067352)
- RAMP1 mRNA affects the susceptibility to [Paclitaxel co-treated with Fluorouracil co-treated with Doxorubicin co-treated with Cyclophosphamide] (PMID 16896004)
- RAMP1 protein affects the susceptibility to Fluorouracil (PMID 15352031)
- TP53 protein affects the reaction [Fluorouracil results in decreased expression of RANBP1 mRNA] (PMID 15016801)
- Fluorouracil results in increased expression of and results in increased phosphorylation of RB1 protein (PMID 17207318)
- RB1 protein affects the susceptibility to Fluorouracil (PMID 17640669)
- RB1 protein modified form affects the susceptibility to Fluorouracil (PMID 18383818)
- RB1 results in decreased susceptibility to [Fluorouracil co-treated with Capecitabine] (PMID 18678097)
- RBBP4 results in decreased susceptibility to [Fluorouracil co-treated with Capecitabine] (PMID 18678097)
- RBM5 protein affects the susceptibility to Fluorouracil (PMID 15548681)
- RBP1 protein affects the susceptibility to Fluorouracil (PMID 15352031)
- [Fluorouracil co-treated with Irinotecan] results in decreased expression of RBPJ mRNA (PMID 16391804)
- TP53 protein affects the reaction [Fluorouracil results in decreased expression of RECQL4 mRNA] (PMID 15016801)
- REG4 protein results in decreased susceptibility to Fluorouracil (PMID 17237819)
- Fluorouracil affects the localization of and affects the activity of RELA protein (PMID 12941601)
- [N(1),N(11)-diethylnorspermine co-treated with Fluorouracil] affects the localization of RELA protein (PMID 16637064)
- RELA protein affects the susceptibility to Fluorouracil (PMID 15548681)
- RELA protein results in decreased susceptibility to Fluorouracil (PMID 15548681, 16680372, 22905237)
- Resveratrol inhibits the reaction [Fluorouracil results in increased phosphorylation of RELA protein] (PMID 26310874)
- REPS1 protein affects the susceptibility to [Fluorouracil co-treated with Irinotecan analog] (PMID 18927307)
- RFC2 protein affects the susceptibility to Fluorouracil (PMID 15548681)
- RFC3 protein affects the susceptibility to Fluorouracil (PMID 15548681)
- TP53 protein affects the reaction [Fluorouracil results in decreased expression of RFC4 mRNA] (PMID 15016801)
- RGS4 protein affects the susceptibility to Fluorouracil (PMID 16217747)
- RHBDL2 protein affects the susceptibility to Fluorouracil (PMID 16217747)
- RHOA protein results in decreased susceptibility to Fluorouracil (PMID 15448013)
- RIT1 protein affects the susceptibility to Fluorouracil (PMID 16217747)
- RNASE4 protein affects the susceptibility to Fluorouracil (PMID 16217747)
- RNF34 protein results in decreased susceptibility to Fluorouracil (PMID 16080519, 16270526, 16407826)
- RNF34 protein results in decreased susceptibility to Fluorouracil analog (PMID 16270526)
- TP53 protein affects the reaction [Fluorouracil results in decreased expression of RPL10A mRNA] (PMID 15016801)
- RPL24 protein affects the susceptibility to Fluorouracil (PMID 15548681)
- RPL6 protein results in decreased susceptibility to Fluorouracil (PMID 15846068)
- RPRD1B protein affects the susceptibility to Fluorouracil (PMID 15331170)
- TP53 protein affects the reaction [Fluorouracil results in increased expression of RPS27L mRNA] (PMID 15016801)
- RRAS protein affects the susceptibility to Fluorouracil (PMID 16217747)
- RRBP1 protein affects the susceptibility to Fluorouracil (PMID 15352031)
- RRM2 mRNA affects the susceptibility to [Paclitaxel co-treated with Fluorouracil co-treated with Doxorubicin co-treated with Cyclophosphamide] (PMID 16896004)
- RRM2 protein affects the susceptibility to Fluorouracil (PMID 15548681)
- RRM2B protein results in decreased susceptibility to Fluorouracil (PMID 15890238)
- TP53 protein affects the reaction [Fluorouracil results in increased expression of RRM2B mRNA] (PMID 15016801)
- RSRC2 protein affects the susceptibility to Fluorouracil (PMID 15331170)
- Curcumin inhibits the reaction [RTKN protein results in decreased susceptibility to Fluorouracil] (PMID 15480428)
- RTKN protein results in decreased susceptibility to Fluorouracil (PMID 15480428)
- RTL8C protein affects the susceptibility to Fluorouracil (PMID 16217747)
- S100A11 mutant form results in increased susceptibility to Fluorouracil (PMID 25940438)
- S100A2 protein affects the susceptibility to Fluorouracil (PMID 15352031)
- TP53 protein affects the reaction [Fluorouracil results in increased expression of S100A2 mRNA] (PMID 15016801)
- TP53 protein promotes the reaction [Fluorouracil results in increased expression of S100A2 mRNA] (PMID 17982676)
- S100A3 protein affects the susceptibility to Fluorouracil (PMID 15352031)
- S100A4 protein affects the susceptibility to Fluorouracil (PMID 15352031)
- S100P protein affects the susceptibility to Fluorouracil (PMID 15352031)
- S100P protein results in increased susceptibility to Fluorouracil (PMID 18636193)
- TP53 protein affects the reaction [Fluorouracil results in decreased expression of SAH mRNA] (PMID 15016801)
- TP53 protein affects the reaction [Fluorouracil results in decreased expression of SAP30 mRNA] (PMID 15016801)
- [Fluorouracil co-treated with N(1),N(11)-diethylnorspermine] results in increased expression of SAT1 mRNA (PMID 17237273)
- [Fluorouracil co-treated with N(1),N(11)-diethylnorspermine] results in increased expression of SAT1 protein (PMID 16510598, 17237273)
- [N(1),N(11)-diethylnorspermine co-treated with Fluorouracil] results in increased expression of SAT1 mRNA (PMID 16637064)
- [N(1), N(12)-diethylspermine co-treated with Fluorouracil] results in increased activity of SAT1 protein (PMID 21814787)
- SAT1 mRNA results in decreased susceptibility to Fluorouracil (PMID 15152939)
- TP53 protein affects the reaction [Fluorouracil results in increased expression of SAT1 mRNA] (PMID 15152939)
- [Fluorouracil co-treated with Irinotecan] results in decreased expression of SCAMP3 mRNA (PMID 16391804)
- SCD protein affects the susceptibility to Fluorouracil (PMID 16217747)
- TP53 protein inhibits the reaction [Fluorouracil results in decreased expression of SCD mRNA] (PMID 17982676)
- SCG2 protein affects the susceptibility to Fluorouracil (PMID 15352031)
- SCNN1A protein affects the susceptibility to Fluorouracil (PMID 15352031)
- SCUBE2 mRNA affects the susceptibility to [Paclitaxel co-treated with Fluorouracil co-treated with Doxorubicin co-treated with Cyclophosphamide] (PMID 16896004)
- SDHA protein affects the susceptibility to Fluorouracil (PMID 15548681)
- SEC14L1 protein affects the susceptibility to Fluorouracil (PMID 16217747)
- SEC23A protein affects the susceptibility to Fluorouracil (PMID 16217747)
- SEC31A protein affects the susceptibility to Fluorouracil (PMID 16217747)
- TP53 protein affects the reaction [Fluorouracil results in decreased expression of SEC31B mRNA] (PMID 15016801)
- TP53 protein affects the reaction [Fluorouracil results in decreased expression of SELENOP mRNA] (PMID 15016801)
- SEPHS1 protein affects the susceptibility to Fluorouracil (PMID 16217747)
- SEPHS2 protein affects the susceptibility to Fluorouracil (PMID 16217747)
- TP53 protein affects the reaction [Fluorouracil results in decreased expression of SERPINA7 mRNA] (PMID 15016801)
- [Fluorouracil co-treated with Irinotecan] results in decreased expression of SERPINB5 mRNA (PMID 16391804)
- SERPINB5 protein results in increased susceptibility to Fluorouracil (PMID 16331619)
- TP53 protein affects the reaction [Fluorouracil results in increased expression of SERPINB5 mRNA] (PMID 15016801)
- TP53 protein promotes the reaction [Fluorouracil results in increased expression of SERPINB5 mRNA] (PMID 17982676)
- TP53 protein affects the reaction [Fluorouracil results in decreased expression of SERPIND1 mRNA] (PMID 15016801)
- SERPINE2 mRNA results in increased susceptibility to [Leucovorin co-treated with Fluorouracil co-treated with Irinotecan] (PMID 17327601)
- TP53 protein affects the reaction [Fluorouracil results in increased expression of SERTAD1 mRNA] (PMID 15016801)
- TP53 protein affects the reaction [Fluorouracil results in increased expression of SESN1 mRNA] (PMID 15016801)
- TP53 protein promotes the reaction [Fluorouracil results in increased expression of SESN1 mRNA] (PMID 17982676)
- TP53 protein affects the reaction [Fluorouracil results in increased expression of SESN2 mRNA] (PMID 15016801)
- TP53 protein affects the reaction [Fluorouracil results in decreased expression of SEZ6L mRNA] (PMID 15016801)
- TP53 protein affects the reaction [Fluorouracil results in decreased expression of SF3B3 mRNA] (PMID 15016801)
- SFN protein affects the susceptibility to [Fluorouracil co-treated with Cisplatin] (PMID 15999354)
- TP53 protein affects the reaction [Fluorouracil results in increased expression of SFN mRNA] (PMID 15016801)
- TP53 protein promotes the reaction [Fluorouracil results in increased expression of SFN mRNA] (PMID 17982676)
- SGCE protein affects the susceptibility to Fluorouracil (PMID 16217747)
- TP53 protein affects the reaction [Fluorouracil results in decreased expression of SHMT2 mRNA] (PMID 15016801)
- [Fluorouracil co-treated with Irinotecan] results in increased expression of SIGLEC1 mRNA (PMID 16391804)
- TP53 protein affects the reaction [Fluorouracil results in decreased expression of SIGLEC9 mRNA] (PMID 15016801)
- TP53 protein affects the reaction [Fluorouracil results in decreased expression of SKIC8 mRNA] (PMID 15016801)
- SLC13A5 protein results in decreased susceptibility to Fluorouracil (PMID 32634519)
- SLC16A6 protein affects the susceptibility to Fluorouracil (PMID 15352031)
- SLC22A7 protein results in increased transport of Fluorouracil (PMID 15901346)
- 4-nitrobenzylthioinosine inhibits the reaction [SLC29A1 protein results in decreased susceptibility to Fluorouracil] (PMID 17695509)
- Fluorouracil promotes the reaction [SLC29A1 protein results in increased uptake of Gemcitabine] (PMID 16868479)
- SLC29A1 protein affects the susceptibility to Fluorouracil (PMID 16217747)
- SLC29A1 protein results in decreased susceptibility to Fluorouracil (PMID 17695509)
- SLC2A14 protein affects the susceptibility to Fluorouracil (PMID 16217747)
- SLC2A3 protein affects the susceptibility to Fluorouracil (PMID 16217747)
- SLC35F5 protein affects the susceptibility to Fluorouracil (PMID 16477629)
- SLC3A2 protein affects the susceptibility to Fluorouracil (PMID 15331170)
- SLC47A1 protein affects the susceptibility to Fluorouracil (PMID 16217747)
- SMAD4 results in decreased susceptibility to [Fluorouracil co-treated with alpha-Tocopherol] (PMID 20562578)
- SMARCA1 protein affects the susceptibility to Fluorouracil (PMID 15352031, 16217747)
- [Oxaliplatin co-treated with Fluorouracil] results in increased expression of and results in increased activity of SMOX protein (PMID 17987291)
- [Oxaliplatin co-treated with Fluorouracil] results in increased expression of SMOX mRNA (PMID 17987291)
- TP53 protein affects the reaction [Fluorouracil results in decreased expression of SMS mRNA] (PMID 15016801)
- Resveratrol inhibits the reaction [Fluorouracil results in increased expression of SNAI2 protein] (PMID 26310874)
- SNHG15 protein affects the susceptibility to Fluorouracil (PMID 15331170)
- SNRPA1 protein affects the susceptibility to [Fluorouracil co-treated with Irinotecan analog] (PMID 18927307)
- SNX6 protein affects the susceptibility to Fluorouracil (PMID 16217747)
- SOAT1 protein affects the susceptibility to Fluorouracil (PMID 16217747)
- [Irinotecan co-treated with Fluorouracil] results in increased activity of SOD2 protein (PMID 15886469)
- SOX18 protein affects the susceptibility to Fluorouracil (PMID 16217747)
- SP1 protein affects the susceptibility to [Fluorouracil co-treated with Irinotecan analog] (PMID 18927307)
- TP53 protein affects the reaction [Fluorouracil results in decreased expression of SP3 mRNA] (PMID 15016801)
- TP53 protein affects the reaction [Fluorouracil results in decreased expression of SPAG5 mRNA] (PMID 15016801)
- SPANXA1 protein affects the susceptibility to Fluorouracil (PMID 16217747)
- SPANXC protein affects the susceptibility to Fluorouracil (PMID 16217747)
- [Decitabine affects the methylation of SPARC promoter] which affects the susceptibility to Fluorouracil (PMID 18458674)
- SPARC protein results in increased susceptibility to Fluorouracil (PMID 15902309)
- SRC protein affects the susceptibility to Fluorouracil (PMID 18794807)
- SRI protein results in decreased susceptibility to Fluorouracil (PMID 18423116)
- [Fluorouracil co-treated with Irinotecan] results in decreased expression of SRP19 mRNA (PMID 16391804)
- TP53 protein affects the reaction [Fluorouracil results in decreased expression of SRP9 mRNA] (PMID 15016801)
- TP53 protein affects the reaction [Fluorouracil results in decreased expression of SRSF6 mRNA] (PMID 15016801)
- STAT3 protein affects the susceptibility to Fluorouracil (PMID 15682485, 15730734)
- STBD1 protein affects the susceptibility to Fluorouracil (PMID 16217747)
- STK38 protein affects the susceptibility to Fluorouracil (PMID 16217747)
- STK4 protein affects the susceptibility to [Fluorouracil co-treated with Irinotecan analog] (PMID 18927307)
- [Fluorouracil co-treated with Irinotecan] results in increased expression of STX5 mRNA (PMID 16391804)
- [Fluorouracil co-treated with Irinotecan] results in decreased expression of TAF5L mRNA (PMID 16391804)
- TAGLN protein affects the susceptibility to Fluorouracil (PMID 15352031, 16217747)
- TAOK3 protein affects the susceptibility to Fluorouracil (PMID 15548681)
- TP53 protein promotes the reaction [Fluorouracil results in increased expression of TAP1 mRNA] (PMID 17982676)
- TP53 protein affects the reaction [Fluorouracil results in decreased expression of TBCD mRNA] (PMID 15016801)
- TBCE protein affects the susceptibility to Fluorouracil (PMID 16217747)
- TCF19 protein affects the susceptibility to Fluorouracil (PMID 15331170)
- TCF7L2 results in decreased susceptibility to [Fluorouracil co-treated with Capecitabine] (PMID 18678097)
- [Fluorouracil co-treated with Gemcitabine] results in decreased activity of TERT protein (PMID 16929163)
- TERT mRNA results in decreased susceptibility to Fluorouracil (PMID 18396642)
- TERT protein affects the susceptibility to Fluorouracil (PMID 15608686)
- TP53 protein affects the reaction [Fluorouracil results in decreased expression of TERT mRNA] (PMID 15016801)
- TP53 protein affects the reaction [Fluorouracil results in decreased expression of TFF1 mRNA] (PMID 15016801)
- TFPI protein affects the susceptibility to Fluorouracil (PMID 16217747)
- TP53 protein affects the reaction [Fluorouracil results in decreased expression of TFRC mRNA] (PMID 15016801)
- TP53 protein affects the reaction [Fluorouracil results in increased expression of TGFA mRNA] (PMID 15016801)
- TGFB1 protein affects the susceptibility to Fluorouracil (PMID 16217747)
- TGFB1 protein inhibits the reaction [Fluorouracil results in increased expression of XAF1 mRNA] (PMID 28507149)
- TGFB1 protein inhibits the reaction [Fluorouracil results in increased expression of XAF1 protein] (PMID 28507149)
- TGFB2 protein affects the susceptibility to Fluorouracil (PMID 16217747)
- TGFBI protein affects the susceptibility to Fluorouracil (PMID 16217747)
- SB 203580 inhibits the reaction [Fluorouracil results in increased expression of THBS1 mRNA] (PMID 18757417)
- THBS1 protein affects the susceptibility to Fluorouracil (PMID 16217747)
- THNSL2 mRNA affects the susceptibility to [Paclitaxel co-treated with Fluorouracil co-treated with Doxorubicin co-treated with Cyclophosphamide] (PMID 16896004)
- TIAL1 protein affects the susceptibility to Fluorouracil (PMID 15548681)
- TP53 protein affects the reaction [Fluorouracil results in increased expression of TIGAR mRNA] (PMID 15016801)
- TIMELESS protein affects the susceptibility to Fluorouracil (PMID 15548681)
- Fluorouracil promotes the reaction [geraniol results in decreased expression of TK1 mRNA] (PMID 15374632)
- TK1 protein affects the susceptibility to Fluorouracil (PMID 15548681)
- TP53 protein affects the reaction [Fluorouracil results in increased expression of TLR3 mRNA] (PMID 18779317)
- TMEM184B protein affects the susceptibility to Fluorouracil (PMID 16217747)
- TMSB15A affects the susceptibility to Fluorouracil (PMID 15067352)
- TMSB4XP6 protein affects the susceptibility to Fluorouracil (PMID 16217747)
- TNF promoter polymorphism affects the susceptibility to [Fluorouracil co-treated with Cisplatin] (PMID 16820919)
- [[Chlorpyrifos co-treated with decamethrin co-treated with polymarcine co-treated with Glyphosate] results in decreased susceptibility to Fluorouracil] which results in decreased expression of TNFRSF10A mRNA (PMID 32800223)
- [[Chlorpyrifos co-treated with decamethrin co-treated with polymarcine co-treated with Glyphosate] results in decreased susceptibility to Fluorouracil] which results in decreased expression of TNFRSF10B mRNA (PMID 32800223)
- TP53 protein promotes the reaction [Fluorouracil results in increased expression of TNFRSF10B mRNA] (PMID 17982676)
- TP53 protein affects the reaction [Fluorouracil results in increased expression of TNFRSF10D mRNA] (PMID 15016801)
- TNFRSF1B protein affects the susceptibility to Fluorouracil (PMID 16477629)
- TNFSF10 results in increased abundance of Fluorouracil (PMID 11750847)
- TP53 protein promotes the reaction [Fluorouracil results in increased expression of TNFSF10 mRNA] (PMID 19106633)
- TP53 protein promotes the reaction [Fluorouracil results in increased expression of TNFSF10 protein] (PMID 19106633)
- XIAP protein inhibits the reaction [Fluorouracil results in increased susceptibility to TNFSF10 protein] (PMID 20876774)
- TNNI3 protein affects the susceptibility to Fluorouracil (PMID 15352031)
- TNNT1 protein affects the susceptibility to Fluorouracil (PMID 15352031)
- TNS3 protein affects the susceptibility to Fluorouracil (PMID 16217747)
- TP53 protein affects the reaction [Fluorouracil results in increased expression of TOB1 mRNA] (PMID 15016801)
- TOP1 protein affects the susceptibility to Fluorouracil (PMID 18509181)
- TOP2A protein affects the susceptibility to [Cyclophosphamide co-treated with Epirubicin co-treated with Fluorouracil] (PMID 18465341)
- TOP2A protein affects the susceptibility to [Fluorouracil co-treated with Epirubicin co-treated with Cyclophosphamide] (PMID 16682728)
- TP53 protein affects the reaction [Fluorouracil results in decreased expression of TOP2A mRNA] (PMID 15016801)
- TOPBP1 protein affects the susceptibility to Fluorouracil (PMID 15548681)
- anacardic acid inhibits the reaction [[Fluorouracil results in increased acetylation of TP53 protein mutant form] which results in increased expression of UBE2C protein] (PMID 27129209)
- Cadmium Chloride affects the reaction [Fluorouracil affects the phosphorylation of TP53 protein] (PMID 23941782)
- Cadmium Chloride affects the reaction [Fluorouracil results in increased expression of TP53 mRNA] (PMID 23941782)
- Cadmium Chloride affects the reaction [Fluorouracil results in increased phosphorylation of TP53 protein] (PMID 25744307)
- [[Chlorpyrifos co-treated with decamethrin co-treated with polymarcine co-treated with Glyphosate] results in decreased susceptibility to Fluorouracil] which results in decreased expression of TP53 mRNA (PMID 32800223)
- Cycloheximide inhibits the reaction [Fluorouracil results in increased expression of TP53 protein] (PMID 15016801)
- Fluorouracil affects the reaction [Cadmium Chloride affects the phosphorylation of TP53 protein] (PMID 23941782)
- Fluorouracil affects the reaction [Cadmium Chloride results in increased expression of TP53 mRNA] (PMID 23941782)
- [Fluorouracil co-treated with Genistein] results in increased expression of TP53 mRNA (PMID 15896711)
- [Fluorouracil co-treated with olaparib] results in increased expression of TP53 protein (PMID 26544897)
- Fluorouracil promotes the reaction [allose results in increased expression of TP53 protein] (PMID 18930000)
- Fluorouracil promotes the reaction [andrographolide results in increased expression of TP53] (PMID 19097688)
- Fluorouracil promotes the reaction [[Doxorubicin co-treated with Paclitaxel] results in increased expression of TP53 protein] (PMID 16168113)
- Fluorouracil promotes the reaction [TP53 protein mutant form binds to UBE2C promoter] (PMID 27129209)
- [Fluorouracil results in increased acetylation of TP53 protein mutant form] which results in increased expression of UBE2C protein (PMID 27129209)
- Fluorouracil results in increased expression of and results in increased phosphorylation of TP53 protein (PMID 17634554, 17982676)
- Fluorouracil results in increased phosphorylation of and results in increased activity of TP53 protein (PMID 16963839)
- Genistein promotes the reaction [Fluorouracil results in increased expression of TP53 protein] (PMID 15896711)
- N(1),N(11)-diethylnorspermine promotes the reaction [Fluorouracil results in increased expression of TP53 protein] (PMID 15546879)
- [nutlin 3 results in increased stability of TP53 protein] which results in increased susceptibility to Fluorouracil (PMID 21205074)
- Pravastatin inhibits the reaction [Fluorouracil results in decreased degradation of TP53 protein] (PMID 15625077)
- [TP53 affects the expression of TYMS] which affects the susceptibility to Fluorouracil (PMID 18600534)
- TP53 gene polymorphism affects the susceptibility to Fluorouracil (PMID 18498133)
- TP53 promoter mutant form results in decreased susceptibility to Fluorouracil (PMID 22445862)
- TP53 protein affects the reaction [Fluorouracil results in decreased expression of TRAP1 mRNA] (PMID 15016801)
- TP53 protein affects the reaction [Fluorouracil results in decreased expression of TROAP mRNA] (PMID 15016801)
- TP53 protein affects the reaction [Fluorouracil results in decreased expression of TSPO mRNA] (PMID 15016801)
- TP53 protein affects the reaction [Fluorouracil results in decreased expression of TUBA4B mRNA] (PMID 15016801)
- TP53 protein affects the reaction [Fluorouracil results in decreased expression of TXNIP mRNA] (PMID 15016801)
- TP53 protein affects the reaction [Fluorouracil results in decreased expression of TXNRD3 mRNA] (PMID 15016801)
- TP53 protein affects the reaction [Fluorouracil results in decreased expression of UBE2C mRNA] (PMID 27129209)
- TP53 protein affects the reaction [Fluorouracil results in decreased expression of UBE2S mRNA] (PMID 15016801)
- TP53 protein affects the reaction [Fluorouracil results in decreased expression of UGT8 mRNA] (PMID 15016801)
- TP53 protein affects the reaction [Fluorouracil results in decreased expression of UQCRB mRNA] (PMID 15016801)
- TP53 protein affects the reaction [Fluorouracil results in decreased expression of USH2A mRNA] (PMID 15016801)
- TP53 protein affects the reaction [Fluorouracil results in decreased expression of VANGL2 mRNA] (PMID 15016801)
- TP53 protein affects the reaction [Fluorouracil results in decreased expression of WARS1 mRNA] (PMID 15016801)
- TP53 protein affects the reaction [Fluorouracil results in decreased expression of WEE1 mRNA] (PMID 15016801)
- TP53 protein affects the reaction [Fluorouracil results in decreased expression of WTAP mRNA] (PMID 15016801)
- TP53 protein affects the reaction [Fluorouracil results in decreased expression of YARS1 mRNA] (PMID 15016801)
